Oxidative Phosphorylation in Homo sapiens (part 3 of 4)
Subsystem of Capuani2015 - Human Core Catabolic Network (BioModels MODEL1506170000), a genome-scale metabolic model of Homo sapiens. It holds 4 reactions and 112 genes.

(continued) 10632.1 and 4905.1 and 9551.1 and 515.2 and 10476.2 and 522.5 and 518.2 and 521.1 or 4905.1 and 522.2 and 521.1 and 515.1 and 10632.1 and 10476.1 and 517.2 and 9551.2 or 4905.1 and 516.1 and 515.2 and 10476.2 and 521.1 and 10632.1 and 9551.3 and 522.4 or 517.1 and 4905.1 and 521.1 and 515.1 and 10632.1 and 10476.1 and 522.5 and 9551.2 or 10632.1 and 4905.1 and 9551.3 and 517.2 and 515.2 and 10476.2 and 522.1 and 521.1 or 4905.1 and 9551.1 and 522.2 and 515.2 and 521.1 and 10632.1 and 10476.1 and 517.2 or 518.3 and 10632.1 and 4905.1 and 9551.3 and 10476.2 and 522.4 and 521.1 and 515.1 or 517.1 and 4905.1 and 9551.1 and 522.2 and 515.2 and 521.1 and 10632.1 and 10476.1 or 10632.1 and 4905.1 and 515.3 and 9551.3 and 10476.2 and 518.2 and 522.3 and 521.1 or 10632.1 and 517.1 and 4905.1 and 9551.3 and 515.2 and 10476.2 and 522.1 and 521.1 or 4905.1 and 9551.1 and 522.1 and 521.1 and 515.1 and 10632.1 and 10476.1 and 518.2 or 10632.1 and 4905.1 and 515.2 and 10476.2 and 9551.2 and 518.2 and 522.4 and 521.1 or 4905.1 and 9551.1 and 515.3 and 521.1 and 518.1 and 10632.1 and 10476.1 and 522.3 or 4905.1 and 9551.1 and 515.3 and 522.2 and 521.1 and 518.1 and 10632.1 and 10476.1 or 518.3 and 10632.1 and 4905.1 and 515.3 and 10476.2 and 522.5 and 9551.2 and 521.1 or 518.3 and 4905.1 and 515.2 and 521.1 and 10632.1 and 10476.1 and 9551.3 and 522.5 or 10632.1 and 4905.1 and 515.2 and 10476.2 and 9551.2 and 516.2 and 522.3 and 521.1 or 4905.1 and 521.1 and 515.1 and 10632.1 and 10476.1 and 522.4 and 518.2 and 9551.2 or 10632.1 and 4905.1 and 9551.3 and 10476.2 and 522.1 and 521.1 and 518.1 and 515.1 or 4905.1 and 9551.1 and 515.2 and 521.1 and 10632.1 and 10476.1 and 522.4 and 518.2 or 4905.1 and 522.1 and 521.1 and 518.1 and 515.1 and 10632.1 and 10476.1 and 9551.2 or 10632.1 and 4905.1 and 9551.3 and 515.2 and 10476.2 and 522.3 and 521.1 and 518.1 or 517.1 and 4905.1 and 515.3 and 522.2 and 521.1 and 10632.1 and 10476.1 and 9551.3 or 10632.1 and 4905.1 and 522.2 and 515.2 and 10476.2 and 9551.2 and 516.2 and 521.1 or 518.3 and 10632.1 and 4905.1 and 9551.3 and 10476.2 and 522.1 and 521.1 and 515.1 or 517.1 and 4905.1 and 522.1 and 521.1 and 515.1 and 10632.1 and 10476.1 and 9551.3 or 4905.1 and 515.3 and 521.1 and 10632.1 and 10476.1 and 518.2 and 9551.2 and 522.3 or 4905.1 and 9551.1 and 515.3 and 522.1 and 521.1 and 10632.1 and 10476.1 and 518.2 or 10632.1 and 4905.1 and 515.3 and 517.2 and 10476.2 and 522.1 and 9551.2 and 521.1 or 4905.1 and 515.3 and 521.1 and 10632.1 and 10476.1 and 517.2 and 9551.3 and 522.4 or 518.3 and 4905.1 and 521.1 and 515.1 and 10632.1 and 10476.1 and 9551.2 and 522.3 or 10632.1 and 4905.1 and 9551.1 and 517.2 and 10476.2 and 522.3 and 521.1 and 515.1 or 10632.1 and 4905.1 and 9551.3 and 515.2 and 10476.2 and 522.1 and 516.2 and 521.1 or 10632.1 and 517.1 and 4905.1 and 9551.1 and 515.3 and 10476.2 and 522.5 and 521.1 or 518.3 and 4905.1 and 515.3 and 522.2 and 521.1 and 10632.1 and 10476.1 and 9551.3 or 518.3 and 4905.1 and 9551.1 and 522.2 and 521.1 and 515.1 and 10632.1 and 10476.1 or 4905.1 and 515.2 and 516.2 and 521.1 and 10632.1 and 10476.1 and 9551.2 and 522.3 or 4905.1 and 515.2 and 521.1 and 10632.1 and 10476.1 and 517.2 and 9551.3 and 522.5 or 4905.1 and 516.1 and 515.3 and 522.1 and 521.1 and 10632.1 and 10476.1 and 9551.3 or 518.3 and 4905.1 and 9551.1 and 515.2 and 521.1 and 10632.1 and 10476.1 and 522.5 or 4905.1 and 516.1 and 9551.1 and 515.3 and 522.2 and 521.1 and 10632.1 and 10476.1 or 4905.1 and 9551.1 and 515.2 and 516.2 and 521.1 and 10632.1 and 10476.1 and 522.5 or 4905.1 and 521.1 and 518.1 and 515.1 and 10632.1 and 10476.1 and 522.4 and 9551.2 or 10632.1 and 517.1 and 4905.1 and 515.2 and 10476.2 and 522.1 and 9551.2 and 521.1 or 4905.1 and 516.1 and 515.2 and 521.1 and 10632.1 and 10476.1 and 522.4 and 9551.2 or 10632.1 and 4905.1 and 9551.1 and 515.3 and 10476.2 and 522.3 and 521.1 and 518.1 or 10632.1 and 4905.1 and 515.3 and 10476.2 and 522.5 and 9551.2 and 521.1 and 518.1 or 4905.1 and 516.1 and 515.3 and 10476.2 and 521.1 and 10632.1 and 522.5 and 9551.2 or 518.3 and 4905.1 and 515.3 and 522.1 and 521.1 and 10632.1 and 10476.1 and 9551.2 or 4905.1 and 516.2 and 521.1 and 515.1 and 10632.1 and 10476.1 and 522.4 and 9551.2 or 4905.1 and 516.1 and 515.3 and 10476.2 and 521.1 and 10632.1 and 9551.3 and 522.5 or 518.3 and 10632.1 and 4905.1 and 9551.1 and 10476.2 and 522.1 and 521.1 and 515.1 or 4905.1 and 515.3 and 522.2 and 521.1 and 10632.1 and 10476.1 and 518.2 and 9551.2 or 4905.1 and 522.1 and 516.2 and 521.1 and 515.1 and 10632.1 and 10476.1 and 9551.3 or 4905.1 and 515.2 and 521.1 and 518.1 and 10632.1 and 10476.1 and 9551.2 and 522.3 or 4905.1 and 521.1 and 515.1 and 10632.1 and 10476.1 and 517.2 and 9551.3 and 522.5 or 10632.1 and 4905.1 and 9551.3 and 517.2 and 515.2 and 10476.2 and 522.3 and 521.1 or 10632.1 and 4905.1 and 9551.1 and 515.3 and 10476.2 and 522.1 and 518.2 and 521.1 or 4905.1 and 515.3 and 522.1 and 521.1 and 10632.1 and 10476.1 and 517.2 and 9551.3 or 10632.1 and 517.1 and 4905.1 and 9551.1 and 515.2 and 10476.2 and 522.1 and 521.1 or 10632.1 and 4905.1 and 9551.1 and 515.2 and 10476.2 and 522.4 and 516.2 and 521.1 or 10632.1 and 4905.1 and 9551.1 and 522.2 and 517.2 and 10476.2 and 521.1 and 515.1 or 4905.1 and 516.1 and 10476.2 and 521.1 and 515.1 and 10632.1 and 522.4 and 9551.2 or 4905.1 and 516.1 and 521.1 and 515.1 and 10632.1 and 10476.1 and 522.5 and 9551.2 or 4905.1 and 516.2 and 521.1 and 515.1 and 10632.1 and 10476.1 and 522.5 and 9551.2 or 4905.1 and 516.2 and 521.1 and 515.1 and 10632.1 and 10476.1 and 9551.2 and 522.3 or 4905.1 and 516.1 and 522.2 and 521.1 and 515.1 and 10632.1 and 10476.1 and 9551.2 or 10632.1 and 517.1 and 4905.1 and 10476.2 and 9551.2 and 522.4 and 521.1 and 515.1 or 4905.1 and 9551.1 and 515.3 and 516.2 and 521.1 and 10632.1 and 10476.1 and 522.3 or 10632.1 and 4905.1 and 9551.3 and 10476.2 and 522.5 and 521.1 and 518.1 and 515.1 or 4905.1 and 9551.1 and 515.2 and 521.1 and 10632.1 and 10476.1 and 522.5 and 518.2 or 517.1 and 4905.1 and 515.3 and 522.1 and 521.1 and 10632.1 and 10476.1 and 9551.3 or 4905.1 and 515.3 and 521.1 and 10632.1 and 10476.1 and 9551.3 and 522.5 and 518.2 or 4905.1 and 522.2 and 521.1 and 515.1 and 10632.1 and 10476.1 and 518.2 and 9551.2 or 517.1 and 4905.1 and 9551.1 and 515.3 and 522.1 and 521.1 and 10632.1 and 10476.1 or 518.3 and 10632.1 and 4905.1 and 9551.1 and 515.2 and 10476.2 and 522.1 and 521.1 or 4905.1 and 515.3 and 521.1 and 518.1 and 10632.1 and 10476.1 and 522.5 and 9551.2 or 518.3 and 10632.1 and 4905.1 and 515.3 and 9551.3 and 10476.2 and 522.3 and 521.1 or 518.3 and 4905.1 and 9551.1 and 515.2 and 521.1 and 10632.1 and 10476.1 and 522.4 or 10632.1 and 517.1 and 4905.1 and 9551.3 and 10476.2 and 522.3 and 521.1 and 515.1 or 10632.1 and 4905.1 and 515.2 and 10476.2 and 522.5 and 9551.2 and 516.2 and 521.1 or 10632.1 and 4905.1 and 9551.1 and 10476.2 and 522.5 and 521.1 and 518.1 and 515.1 or 4905.1 and 521.1 and 515.1 and 10632.1 and 10476.1 and 517.2 and 9551.2 and 522.3 or 10632.1 and 4905.1 and 522.2 and 515.2 and 10476.2 and 9551.2 and 518.2 and 521.1 or 4905.1 and 515.3 and 522.2 and 521.1 and 10632.1 and 10476.1 and 517.2 and 9551.2 or 518.3 and 4905.1 and 9551.1 and 521.1 and 515.1 and 10632.1 and 10476.1 and 522.4 or 4905.1 and 516.1 and 515.2 and 10476.2 and 521.1 and 10632.1 and 9551.3 and 522.3 or 518.3 and 4905.1 and 522.1 and 521.1 and 515.1 and 10632.1 and 10476.1 and 9551.3 or 518.3 and 10632.1 and 4905.1 and 9551.1 and 10476.2 and 522.3 and 521.1 and 515.1 or 517.1 and 4905.1 and 515.2 and 521.1 and 10632.1 and 10476.1 and 9551.2 and 522.3 or 10632.1 and 4905.1 and 9551.1 and 10476.2 and 522.4 and 521.1 and 518.1 and 515.1 or 10632.1 and 4905.1 and 9551.1 and 10476.2 and 522.5 and 516.2 and 521.1 and 515.1 or 10632.1 and 4905.1 and 9551.1 and 10476.2 and 522.4 and 516.2 and 521.1 and 515.1 or 10632.1 and 4905.1 and 9551.3 and 515.2 and 10476.2 and 518.2 and 522.3 and 521.1 or 4905.1 and 9551.1 and 522.2 and 515.2 and 521.1 and 518.1 and 10632.1 and 10476.1 or 4905.1 and 515.2 and 521.1 and 518.1 and 10632.1 and 10476.1 and 9551.3 and 522.3 or 4905.1 and 515.3 and 521.1 and 518.1 and 10632.1 and 10476.1 and 9551.3 and 522.3 or 10632.1 and 4905.1 and 515.3 and 9551.3 and 10476.2 and 522.5 and 516.2 and 521.1 or 4905.1 and 516.1 and 515.2 and 521.1 and 10632.1 and 10476.1 and 522.5 and 9551.2 or 10632.1 and 517.1 and 4905.1 and 9551.1 and 10476.2 and 522.4 and 521.1 and 515.1 or 10632.1 and 4905.1 and 9551.3 and 515.2 and 10476.2 and 522.4 and 521.1 and 518.1 or 4905.1 and 522.2 and 515.2 and 516.2 and 521.1 and 10632.1 and 10476.1 and 9551.3 or 10632.1 and 4905.1 and 515.3 and 9551.3 and 10476.2 and 522.1 and 521.1 and 518.1 or 10632.1 and 4905.1 and 9551.3 and 517.2 and 10476.2 and 522.4 and 521.1 and 515.1 or 10632.1 and 4905.1 and 9551.1 and 515.3 and 10476.2 and 518.2 and 522.4 and 521.1 or 517.1 and 4905.1 and 9551.1 and 522.2 and 521.1 and 515.1 and 10632.1 and 10476.1 or 4905.1 and 522.2 and 521.1 and 515.1 and 10632.1 and 10476.1 and 517.2 and 9551.3 or 10632.1 and 4905.1 and 515.3 and 10476.2 and 9551.2 and 516.2 and 522.3 and 521.1 or 10632.1 and 4905.1 and 9551.1 and 517.2 and 515.2 and 10476.2 and 522.1 and 521.1 or 4905.1 and 515.2 and 521.1 and 10632.1 and 10476.1 and 9551.3 and 522.4 and 518.2 or 518.3 and 10632.1 and 4905.1 and 10476.2 and 522.1 and 9551.2 and 521.1 and 515.1 or 10632.1 and 4905.1 and 9551.1 and 515.3 and 10476.2 and 522.1 and 521.1 and 518.1 or 10632.1 and 4905.1 and 9551.1 and 517.2 and 10476.2 and 522.4 and 521.1 and 515.1 or 4905.1 and 516.1 and 10476.2 and 521.1 and 515.1 and 10632.1 and 9551.3 and 522.5 or 517.1 and 4905.1 and 515.2 and 522.1 and 521.1 and 10632.1 and 10476.1 and 9551.3 or 4905.1 and 515.3 and 521.1 and 10632.1 and 10476.1 and 522.4 and 518.2 and 9551.2 or 517.1 and 4905.1 and 515.3 and 521.1 and 10632.1 and 10476.1 and 522.5 and 9551.2 or 518.3 and 10632.1 and 4905.1 and 515.2 and 10476.2 and 9551.2 and 522.3 and 521.1 or 4905.1 and 516.1 and 515.3 and 521.1 and 10632.1 and 10476.1 and 9551.3 and 522.4 or 4905.1 and 516.1 and 515.2 and 521.1 and 10632.1 and 10476.1 and 9551.3 and 522.5 or 4905.1 and 516.1 and 515.3 and 10476.2 and 521.1 and 10632.1 and 9551.3 and 522.4 or 4905.1 and 515.3 and 521.1 and 10632.1 and 10476.1 and 517.2 and 522.5 and 9551.2 or 10632.1 and 4905.1 and 515.3 and 522.2 and 517.2 and 10476.2 and 9551.2 and 521.1 or 518.3 and 4905.1 and 9551.1 and 522.1 and 521.1 and 515.1 and 10632.1 and 10476.1 or 518.3 and 4905.1 and 515.3 and 521.1 and 10632.1 and 10476.1 and 9551.3 and 522.4 or 4905.1 and 522.2 and 515.2 and 521.1 and 518.1 and 10632.1 and 10476.1 and 9551.2 or 10632.1 and 517.1 and 4905.1 and 522.2 and 9551.3 and 515.2 and 10476.2 and 521.1 or 10632.1 and 4905.1 and 9551.1 and 10476.2 and 516.2 and 522.3 and 521.1 and 515.1 or 4905.1 and 516.1 and 9551.1 and 522.2 and 515.2 and 10476.2 and 521.1 and 10632.1 or 10632.1 and 4905.1 and 522.2 and 9551.3 and 517.2 and 515.2 and 10476.2 and 521.1 or 4905.1 and 516.1 and 9551.1 and 521.1 and 515.1 and 10632.1 and 10476.1 and 522.4 or 4905.1 and 522.2 and 515.2 and 516.2 and 521.1 and 10632.1 and 10476.1 and 9551.2 or 4905.1 and 516.1 and 9551.1 and 515.2 and 521.1 and 10632.1 and 10476.1 and 522.4 or 518.3 and 4905.1 and 521.1 and 515.1 and 10632.1 and 10476.1 and 522.4 and 9551.2 or 518.3 and 4905.1 and 515.3 and 521.1 and 10632.1 and 10476.1 and 9551.3 and 522.3 or 4905.1 and 522.1 and 521.1 and 515.1 and 10632.1 and 10476.1 and 518.2 and 9551.2 or 10632.1 and 4905.1 and 515.3 and 9551.3 and 10476.2 and 522.3 and 521.1 and 518.1 or 4905.1 and 9551.1 and 521.1 and 515.1 and 10632.1 and 10476.1 and 517.2 and 522.4 or 4905.1 and 516.1 and 9551.1 and 515.3 and 521.1 and 10632.1 and 10476.1 and 522.3 or 4905.1 and 516.1 and 515.2 and 10476.2 and 521.1 and 10632.1 and 9551.2 and 522.3 or 4905.1 and 521.1 and 518.1 and 515.1 and 10632.1 and 10476.1 and 9551.2 and 522.3 or 518.3 and 4905.1 and 521.1 and 515.1 and 10632.1 and 10476.1 and 9551.3 and 522.5 or 10632.1 and 517.1 and 4905.1 and 9551.1 and 515.2 and 10476.2 and 522.5 and 521.1 or 10632.1 and 4905.1 and 517.2 and 10476.2 and 522.5 and 9551.2 and 521.1 and 515.1 or 4905.1 and 9551.1 and 522.2 and 516.2 and 521.1 and 515.1 and 10632.1 and 10476.1 or 4905.1 and 516.1 and 10476.2 and 521.1 and 515.1 and 10632.1 and 9551.2 and 522.3 or 4905.1 and 9551.1 and 521.1 and 518.1 and 515.1 and 10632.1 and 10476.1 and 522.4 or 4905.1 and 515.2 and 521.1 and 10632.1 and 10476.1 and 517.2 and 522.4 and 9551.2 or 518.3 and 10632.1 and 4905.1 and 515.3 and 522.2 and 9551.3 and 10476.2 and 521.1 or 4905.1 and 516.1 and 521.1 and 515.1 and 10632.1 and 10476.1 and 9551.2 and 522.3 or 518.3 and 10632.1 and 4905.1 and 9551.3 and 515.2 and 10476.2 and 522.1 and 521.1 or 10632.1 and 517.1 and 4905.1 and 10476.2 and 522.5 and 9551.2 and 521.1 and 515.1 or 4905.1 and 9551.1 and 515.2 and 521.1 and 518.1 and 10632.1 and 10476.1 and 522.5 or 4905.1 and 9551.1 and 521.1 and 515.1 and 10632.1 and 10476.1 and 517.2 and 522.5 or 517.1 and 4905.1 and 521.1 and 515.1 and 10632.1 and 10476.1 and 9551.3 and 522.3 or 4905.1 and 515.2 and 516.2 and 521.1 and 10632.1 and 10476.1 and 9551.3 and 522.4 or 10632.1 and 4905.1 and 9551.3 and 515.2 and 10476.2 and 522.1 and 518.2 and 521.1 or 4905.1 and 515.3 and 521.1 and 518.1 and 10632.1 and 10476.1 and 522.4 and 9551.2 or 10632.1 and 517.1 and 4905.1 and 522.2 and 9551.3 and 10476.2 and 521.1 and 515.1 or 10632.1 and 4905.1 and 515.3 and 10476.2 and 9551.2 and 522.4 and 521.1 and 518.1 or 517.1 and 4905.1 and 515.3 and 521.1 and 10632.1 and 10476.1 and 9551.3 and 522.4 or 517.1 and 4905.1 and 9551.1 and 515.3 and 522.2 and 521.1 and 10632.1 and 10476.1 or 4905.1 and 522.2 and 516.2 and 521.1 and 515.1 and 10632.1 and 10476.1 and 9551.2 or 4905.1 and 516.1 and 521.1 and 515.1 and 10632.1 and 10476.1 and 9551.3 and 522.5 or 4905.1 and 516.1 and 9551.1 and 515.3 and 10476.2 and 521.1 and 10632.1 and 522.4 or 10632.1 and 4905.1 and 515.3 and 10476.2 and 9551.2 and 518.2 and 522.4 and 521.1 or 4905.1 and 516.1 and 515.2 and 522.1 and 521.1 and 10632.1 and 10476.1 and 9551.3 or 10632.1 and 4905.1 and 517.2 and 10476.2 and 9551.2 and 522.4 and 521.1 and 515.1 or 518.3 and 4905.1 and 522.2 and 515.2 and 521.1 and 10632.1 and 10476.1 and 9551.2 or 4905.1 and 516.1 and 515.3 and 10476.2 and 521.1 and 10632.1 and 9551.3 and 522.3 or 10632.1 and 4905.1 and 9551.3 and 515.2 and 10476.2 and 522.1 and 521.1 and 518.1 or 10632.1 and 4905.1 and 522.2 and 9551.3 and 515.2 and 10476.2 and 516.2 and 521.1 or 4905.1 and 9551.1 and 515.3 and 522.2 and 521.1 and 10632.1 and 10476.1 and 517.2 or 4905.1 and 522.2 and 515.2 and 521.1 and 10632.1 and 10476.1 and 9551.3 and 518.2 or 4905.1 and 9551.1 and 515.3 and 522.2 and 521.1 and 10632.1 and 10476.1 and 518.2 or 10632.1 and 4905.1 and 9551.3 and 10476.2 and 522.1 and 518.2 and 521.1 and 515.1 or 10632.1 and 4905.1 and 9551.1 and 517.2 and 10476.2 and 522.5 and 521.1 and 515.1 or 10632.1 and 4905.1 and 9551.1 and 522.2 and 515.2 and 10476.2 and 518.2 and 521.1 or 10632.1 and 4905.1 and 515.3 and 517.2 and 10476.2 and 522.5 and 9551.2 and 521.1 or 10632.1 and 517.1 and 4905.1 and 9551.1 and 515.3 and 10476.2 and 522.3 and 521.1 or 518.3 and 10632.1 and 4905.1 and 515.3 and 522.2 and 10476.2 and 9551.2 and 521.1 or 10632.1 and 4905.1 and 9551.3 and 515.2 and 10476.2 and 516.2 and 522.3 and 521.1 or 4905.1 and 515.3 and 522.1 and 516.2 and 521.1 and 10632.1 and 10476.1 and 9551.2 or 10632.1 and 4905.1 and 515.3 and 9551.3 and 517.2 and 10476.2 and 522.5 and 521.1 or 10632.1 and 4905.1 and 9551.1 and 515.3 and 10476.2 and 522.5 and 516.2 and 521.1 or 4905.1 and 9551.1 and 522.2 and 521.1 and 515.1 and 10632.1 and 10476.1 and 518.2 or 10632.1 and 4905.1 and 9551.3 and 517.2 and 10476.2 and 522.3 and 521.1 and 515.1 or 4905.1 and 515.2 and 516.2 and 521.1 and 10632.1 and 10476.1 and 522.5 and 9551.2 or 4905.1 and 516.1 and 9551.1 and 515.3 and 10476.2 and 521.1 and 10632.1 and 522.3 or 10632.1 and 4905.1 and 9551.1 and 515.3 and 10476.2 and 522.5 and 518.2 and 521.1 or 10632.1 and 4905.1 and 515.3 and 9551.3 and 10476.2 and 522.4 and 516.2 and 521.1 or 4905.1 and 516.1 and 9551.1 and 522.2 and 10476.2 and 521.1 and 515.1 and 10632.1 or 4905.1 and 515.3 and 521.1 and 10632.1 and 10476.1 and 517.2 and 522.4 and 9551.2 or 10632.1 and 4905.1 and 515.3 and 9551.3 and 10476.2 and 522.1 and 518.2 and 521.1 or 10632.1 and 517.1 and 4905.1 and 522.2 and 10476.2 and 9551.2 and 521.1 and 515.1 or 4905.1 and 516.1 and 515.2 and 10476.2 and 522.1 and 521.1 and 10632.1 and 9551.3 or 10632.1 and 4905.1 and 515.3 and 9551.3 and 10476.2 and 522.5 and 521.1 and 518.1 or 10632.1 and 4905.1 and 515.3 and 10476.2 and 9551.2 and 522.4 and 516.2 and 521.1 or 4905.1 and 9551.1 and 522.1 and 521.1 and 518.1 and 515.1 and 10632.1 and 10476.1 or 4905.1 and 521.1 and 515.1 and 10632.1 and 10476.1 and 517.2 and 522.4 and 9551.2 or 4905.1 and 516.1 and 9551.1 and 522.2 and 521.1 and 515.1 and 10632.1 and 10476.1 or 10632.1 and 4905.1 and 515.3 and 517.2 and 10476.2 and 9551.2 and 522.3 and 521.1 or 10632.1 and 4905.1 and 9551.1 and 522.2 and 10476.2 and 521.1 and 518.1 and 515.1 or 518.3 and 10632.1 and 4905.1 and 522.2 and 515.2 and 10476.2 and 9551.2 and 521.1 or 10632.1 and 4905.1 and 515.3 and 10476.2 and 522.5 and 9551.2 and 518.2 and 521.1 or 518.3 and 10632.1 and 4905.1 and 10476.2 and 9551.2 and 522.4 and 521.1 and 515.1 or 4905.1 and 516.1 and 9551.1 and 515.2 and 522.1 and 521.1 and 10632.1 and 10476.1 or 517.1 and 4905.1 and 515.3 and 521.1 and 10632.1 and 10476.1 and 522.4 and 9551.2 or 517.1 and 4905.1 and 9551.1 and 521.1 and 515.1 and 10632.1 and 10476.1 and 522.3 or 10632.1 and 517.1 and 4905.1 and 515.3 and 10476.2 and 9551.2 and 522.4 and 521.1 or 10632.1 and 4905.1 and 9551.1 and 522.2 and 10476.2 and 516.2 and 521.1 and 515.1 or 4905.1 and 521.1 and 515.1 and 10632.1 and 10476.1 and 9551.3 and 522.5 and 518.2 or 517.1 and 4905.1 and 9551.1 and 515.2 and 521.1 and 10632.1 and 10476.1 and 522.3 or 517.1 and 4905.1 and 515.2 and 521.1 and 10632.1 and 10476.1 and 522.5 and 9551.2 or 518.3 and 4905.1 and 515.3 and 521.1 and 10632.1 and 10476.1 and 9551.2 and 522.3 or 518.3 and 10632.1 and 4905.1 and 9551.1 and 515.2 and 10476.2 and 522.3 and 521.1 or 10632.1 and 4905.1 and 515.2 and 10476.2 and 9551.2 and 522.4 and 521.1 and 518.1 or 10632.1 and 4905.1 and 522.2 and 10476.2 and 9551.2 and 518.2 and 521.1 and 515.1 or 10632.1 and 517.1 and 4905.1 and 9551.3 and 10476.2 and 522.1 and 521.1 and 515.1 or 4905.1 and 515.2 and 522.1 and 521.1 and 10632.1 and 10476.1 and 9551.3 and 518.2 or 10632.1 and 4905.1 and 9551.1 and 515.3 and 522.2 and 10476.2 and 518.2 and 521.1 or 10632.1 and 4905.1 and 10476.2 and 9551.2 and 518.2 and 522.4 and 521.1 and 515.1 or 4905.1 and 9551.1 and 515.2 and 516.2 and 521.1 and 10632.1 and 10476.1 and 522.3 or 10632.1 and 517.1 and 4905.1 and 9551.1 and 515.2 and 10476.2 and 522.4 and 521.1 or 4905.1 and 515.3 and 521.1 and 518.1 and 10632.1 and 10476.1 and 9551.2 and 522.3 or 10632.1 and 4905.1 and 9551.1 and 515.3 and 517.2 and 10476.2 and 522.3 and 521.1 or 10632.1 and 4905.1 and 515.2 and 10476.2 and 9551.2 and 518.2 and 522.3 and 521.1 or 4905.1 and 9551.1 and 515.2 and 522.1 and 521.1 and 10632.1 and 10476.1 and 517.2 or 4905.1 and 522.1 and 516.2 and 521.1 and 515.1 and 10632.1 and 10476.1 and 9551.2 or 4905.1 and 516.1 and 522.2 and 515.2 and 521.1 and 10632.1 and 10476.1 and 9551.3 or 10632.1 and 4905.1 and 9551.1 and 10476.2 and 522.1 and 521.1 and 518.1 and 515.1 or 4905.1 and 516.1 and 9551.1 and 515.3 and 521.1 and 10632.1 and 10476.1 and 522.4 or 4905.1 and 9551.1 and 515.3 and 522.1 and 521.1 and 518.1 and 10632.1 and 10476.1 or 10632.1 and 4905.1 and 517.2 and 10476.2 and 522.1 and 9551.2 and 521.1 and 515.1 or 10632.1 and 517.1 and 4905.1 and 9551.1 and 10476.2 and 522.3 and 521.1 and 515.1

(continued) or 4905.1 and 516.1 and 9551.1 and 515.3 and 10476.2 and 521.1 and 10632.1 and 522.5 or 518.3 and 10632.1 and 4905.1 and 515.2 and 10476.2 and 9551.2 and 522.4 and 521.1 or 4905.1 and 515.3 and 521.1 and 518.1 and 10632.1 and 10476.1 and 9551.3 and 522.5 or 4905.1 and 9551.1 and 516.2 and 521.1 and 515.1 and 10632.1 and 10476.1 and 522.3 or 517.1 and 4905.1 and 9551.1 and 515.2 and 521.1 and 10632.1 and 10476.1 and 522.4 or 4905.1 and 9551.1 and 521.1 and 518.1 and 515.1 and 10632.1 and 10476.1 and 522.3 or 10632.1 and 517.1 and 4905.1 and 515.3 and 9551.3 and 10476.2 and 522.4 and 521.1 or 518.3 and 10632.1 and 4905.1 and 515.3 and 9551.3 and 10476.2 and 522.5 and 521.1 or 518.3 and 10632.1 and 4905.1 and 9551.1 and 10476.2 and 522.4 and 521.1 and 515.1 or 4905.1 and 516.1 and 522.2 and 515.2 and 10476.2 and 521.1 and 10632.1 and 9551.3 or 4905.1 and 516.1 and 9551.1 and 10476.2 and 522.1 and 521.1 and 515.1 and 10632.1 or 10632.1 and 4905.1 and 9551.1 and 522.2 and 515.2 and 10476.2 and 521.1 and 518.1 or 4905.1 and 516.1 and 515.2 and 522.1 and 521.1 and 10632.1 and 10476.1 and 9551.2 or 10632.1 and 4905.1 and 522.2 and 9551.3 and 515.2 and 10476.2 and 521.1 and 518.1 or 4905.1 and 515.2 and 521.1 and 10632.1 and 10476.1 and 517.2 and 522.5 and 9551.2 or 4905.1 and 515.2 and 521.1 and 518.1 and 10632.1 and 10476.1 and 9551.3 and 522.5 or 518.3 and 10632.1 and 4905.1 and 9551.1 and 515.3 and 10476.2 and 522.1 and 521.1 or 10632.1 and 4905.1 and 9551.1 and 515.3 and 522.2 and 10476.2 and 521.1 and 518.1 or 4905.1 and 9551.1 and 515.2 and 522.1 and 521.1 and 10632.1 and 10476.1 and 518.2 or 518.3 and 4905.1 and 522.2 and 521.1 and 515.1 and 10632.1 and 10476.1 and 9551.2 or 4905.1 and 515.3 and 522.2 and 516.2 and 521.1 and 10632.1 and 10476.1 and 9551.2 or 10632.1 and 4905.1 and 9551.1 and 515.2 and 10476.2 and 518.2 and 522.4 and 521.1 or 4905.1 and 516.1 and 515.3 and 522.2 and 521.1 and 10632.1 and 10476.1 and 9551.3 or 10632.1 and 4905.1 and 517.2 and 515.2 and 10476.2 and 522.1 and 9551.2 and 521.1 or 10632.1 and 4905.1 and 9551.3 and 10476.2 and 522.1 and 516.2 and 521.1 and 515.1 or 10632.1 and 4905.1 and 9551.3 and 517.2 and 10476.2 and 522.5 and 521.1 and 515.1 or 10632.1 and 517.1 and 4905.1 and 515.3 and 10476.2 and 9551.2 and 522.3 and 521.1 or 518.3 and 4905.1 and 9551.1 and 521.1 and 515.1 and 10632.1 and 10476.1 and 522.3 or 4905.1 and 516.1 and 515.3 and 522.2 and 10476.2 and 521.1 and 10632.1 and 9551.3 or 4905.1 and 516.1 and 9551.1 and 515.3 and 521.1 and 10632.1 and 10476.1 and 522.5 or 4905.1 and 515.2 and 522.1 and 521.1 and 10632.1 and 10476.1 and 518.2 and 9551.2 or 10632.1 and 4905.1 and 515.3 and 517.2 and 10476.2 and 9551.2 and 522.4 and 521.1 or 4905.1 and 521.1 and 515.1 and 10632.1 and 10476.1 and 517.2 and 9551.3 and 522.4 or 10632.1 and 4905.1 and 9551.1 and 515.2 and 10476.2 and 522.5 and 521.1 and 518.1 or 10632.1 and 4905.1 and 9551.1 and 10476.2 and 522.3 and 521.1 and 518.1 and 515.1 or 10632.1 and 4905.1 and 9551.1 and 522.2 and 10476.2 and 518.2 and 521.1 and 515.1 or 4905.1 and 515.3 and 522.2 and 521.1 and 10632.1 and 10476.1 and 517.2 and 9551.3 or 518.3 and 10632.1 and 4905.1 and 9551.3 and 10476.2 and 522.3 and 521.1 and 515.1 or 517.1 and 4905.1 and 515.2 and 521.1 and 10632.1 and 10476.1 and 9551.3 and 522.3 or 10632.1 and 4905.1 and 515.3 and 9551.3 and 10476.2 and 522.4 and 521.1 and 518.1 or 4905.1 and 9551.1 and 515.2 and 521.1 and 10632.1 and 10476.1 and 517.2 and 522.4 or 518.3 and 4905.1 and 515.2 and 522.1 and 521.1 and 10632.1 and 10476.1 and 9551.2 or 518.3 and 4905.1 and 521.1 and 515.1 and 10632.1 and 10476.1 and 522.5 and 9551.2 or 4905.1 and 515.2 and 516.2 and 521.1 and 10632.1 and 10476.1 and 522.4 and 9551.2 or 10632.1 and 4905.1 and 515.3 and 10476.2 and 522.1 and 9551.2 and 516.2 and 521.1 or 10632.1 and 517.1 and 4905.1 and 10476.2 and 9551.2 and 522.3 and 521.1 and 515.1 or 10632.1 and 517.1 and 4905.1 and 9551.1 and 515.3 and 10476.2 and 522.4 and 521.1 or 4905.1 and 515.3 and 516.2 and 521.1 and 10632.1 and 10476.1 and 9551.3 and 522.3 or 4905.1 and 516.1 and 9551.1 and 515.3 and 522.2 and 10476.2 and 521.1 and 10632.1 or 518.3 and 4905.1 and 522.2 and 515.2 and 521.1 and 10632.1 and 10476.1 and 9551.3 or 10632.1 and 4905.1 and 9551.3 and 517.2 and 515.2 and 10476.2 and 522.4 and 521.1 or 518.3 and 4905.1 and 515.3 and 522.2 and 521.1 and 10632.1 and 10476.1 and 9551.2 or 4905.1 and 9551.1 and 521.1 and 518.1 and 515.1 and 10632.1 and 10476.1 and 522.5 or 10632.1 and 4905.1 and 515.3 and 522.2 and 10476.2 and 9551.2 and 516.2 and 521.1 or 4905.1 and 516.1 and 521.1 and 515.1 and 10632.1 and 10476.1 and 9551.3 and 522.4 or 4905.1 and 9551.1 and 515.3 and 516.2 and 521.1 and 10632.1 and 10476.1 and 522.5 or 10632.1 and 4905.1 and 9551.1 and 515.2 and 10476.2 and 522.5 and 516.2 and 521.1 or 517.1 and 4905.1 and 515.3 and 521.1 and 10632.1 and 10476.1 and 9551.3 and 522.3)